Role of estrogen-activated signaling in the development of esophageal adenocarcinoma: hypothetical pathway
Estrogen, male dominance and esophageal adenocarcinoma: Is there a link?. Huiqi Yang, et al. World J Gastroenterol. 2012 Feb 7;18(5):393-400. PMC3270506, F1

Role of estrogen-activated signaling in the development of esophageal adenocarcinoma: hypothetical pathway. 1Expression level of estrogen receptor (ER) needs to be determined in esophageal tissue from females and compared to expression in males. EAC: Esophageal adenocarcinoma.
